Relations of Homo sapiens ZSCAN9 in Comparative Toxicogenomics Database, through Pathway Commons
This database curates links between chemicals and genes. Its gene-to-gene pairs are inferred by rule, often only because both genes are linked to the same chemical, so the cited papers may not show a direct effect.

ZSCAN9 has its expression controlled by INS [PMID 28628672]; NOG [PMID 27188386].
ZSCAN9 is affected by (+)-catechin [PMID 24763279]; (-)-epigallocatechin 3-gallate [PMID 22079256]; 2-methylcholine [PMID 21179406]; 3-isobutyl-1-methyl-7H-xanthine [PMID 28628672]; 4,4'-sulfonyldiphenol [PMID 28628672]; N(alpha)-methyl-L-tryptophan [PMID 31054353]; aristolochic acid A [PMID 33212167]; bisphenol A [PMID 28628672, 33670352]; bisphenol F [PMID 28628672]; copper(II) sulfate [PMID 19549813]; cyclosporin A [PMID 25562108]; dexamethasone [PMID 28628672]; dicrotophos [PMID 28302478]; dorsomorphin [PMID 27188386]; entinostat [PMID 27188386]; ethyl methanesulfonate [PMID 23649840]; indometacin [PMID 28628672]; methyl methanesulfonate [PMID 23649840]; potassium chromate [PMID 22079256]; temozolomide [PMID 31758290]; trichostatin A [PMID 24935251]; valproic acid [PMID 23179753, 24935251, 25192806, 25979313, 26272509, 27188386 and 1 more].